ribosomal protein L3 glutamine methyltransferase
KEGG ortholog K07320
Symbol: prmB
EC: 2.1.1.298

Reactions catalysed:
Protein glutamine + S-Adenosyl-L-methionine <=> Protein N5-methyl-L-glutamine + S-Adenosyl-L-homocysteine (R10806)

Functional classification:
KEGG Orthology (KO) > Brite Hierarchies > Protein families: genetic information processing > Ribosome biogenesis
Enzymes > 2. Transferases > 2.1  Transferring one-carbon groups > 2.1.1  Methyltransferases > 2.1.1.298  ribosomal protein uL3 N5-glutamine methyltransferase
Ribosome biogenesis > Prokaryotic type > ribosomal protein modification factors

Genes in model organisms:
Escherichia coli K-12 MG1655: prmB
Pseudomonas aeruginosa PAO1: PA1678

Cross-references:
COG: COG2890

References:
Clarke S. The methylator meets the terminator. Proc Natl Acad Sci U S A 99:1104-6 (2002) PMID:11830650
Heurgue-Hamard V et al. The hemK gene in Escherichia coli encodes the N(5)-glutamine methyltransferase that modifies peptide release factors. EMBO J 21:769-78 (2002) PMID:11847124
